MNXR157673: Galactolipid galactosyltransferase(16:1(9Z)/16:0)

Reaction: 1,2-Diacyl-sn-glycerol(20:5(5Z,8Z,11Z,14Z,17Z)/16:0) + Digalactosyl-diacylglycerol(16:1(9Z)/16:0) = 1,2-Diacyl-3-O-galactosyl-sn-glycerol(16:1(9Z)/16:0) + 1,2-Diacyl-3-O-galactosyl-sn-glycerol(20:5(5Z,8Z,11Z,14Z,17Z)/16:0)
Not balanced or not checked.
Compounds:
- 1,2-Diacyl-sn-glycerol(20:5(5Z,8Z,11Z,14Z,17Z)/16:0) (MNXM1091563; biggM:12dgr205n3160)
- Digalactosyl-diacylglycerol(16:1(9Z)/16:0) (MNXM1092839; biggM:dgdg1619Z160)
- 1,2-Diacyl-3-O-galactosyl-sn-glycerol(16:1(9Z)/16:0) (MNXM1093366; biggM:mgdg1619Z160)
- 1,2-Diacyl-3-O-galactosyl-sn-glycerol(20:5(5Z,8Z,11Z,14Z,17Z)/16:0) (MNXM1093377; biggM:mgdg205n3160)

The same reaction in each source database:
- BiGG GGGT_HDE_PALM_7_h (Galactolipid galactosyltransferase(16:1(9Z)/16:0)): 1,2-Diacyl-sn-glycerol(20:5(5Z,8Z,11Z,14Z,17Z)/16:0) + Digalactosyl-diacylglycerol(16:1(9Z)/16:0) = 1,2-Diacyl-3-O-galactosyl-sn-glycerol(16:1(9Z)/16:0) + 1,2-Diacyl-3-O-galactosyl-sn-glycerol(20:5(5Z,8Z,11Z,14Z,17Z)/16:0)
